Kanamycin biosynthesis in Streptomyces kanamyceticus

Class: Antibiotic biosynthesis

Member: 2'-deamino-2'-hydroxyneamine transaminase, gene kacL, UniProt Q6L741, EC 2.6.1.94, 2.6.1.93
  neamine + 2-oxoglutarate = 6'-oxoparomamine + L-glutamate [RHEA:34039] PMID:21983602
  2'-deamino-2'-hydroxyneamine + 2-oxoglutarate = 2'-deamino-2'-hydroxy-6'-dehydroparomamine + L-glutamate [RHEA:34299] PMID:21983602
  Cofactors: pyridoxal 5'-phosphate
Member: L-glutamine:2-deoxy-scyllo-inosose aminotransferase, gene kanB, UniProt Q6L739, EC 2.6.1.100, 2.6.1.101
  2-deoxy-L-scyllo-inosose + L-glutamine = 2-deoxy-scyllo-inosamine + 2-oxoglutaramate [RHEA:34147] PMID:19219581, PMID:21983602
  3-amino-2,3-dideoxy-scyllo-inosose + L-glutamine = 2-deoxystreptamine + 2-oxoglutaramate [RHEA:34151] PMID:19219581, PMID:21983602
  Cofactors: pyridoxal 5'-phosphate
  Function: Catalyzes the PLP-dependent transamination of 2-deoxy-scyllo-inosose (2-DOI) to form 2-deoxy-scyllo-inosamine (2-DOIA) using L-glutamine as the amino donor. Also catalyzes the transamination of 3-amino-2,3-dideoxy-scyllo-inosose (keto-2-DOIA) into 2-deoxystreptamine (2-DOS).
Member: 2-deoxy-scyllo-inosose synthase, gene kanC, UniProt Q6L738, EC 4.2.3.124
  D-glucose 6-phosphate = 2-deoxy-L-scyllo-inosose + phosphate [RHEA:33071]
  Cofactors: NAD(+), Co(2+)
  Function: Catalyzes the intramolecular carbocycle formation from D-glucose-6-phosphate to 2-deoxy-scyllo-inosose (DOI).
Member: Putative L-glutamine:3-amino-2,3-dideoxy-scyllo-inosose aminotransferase, gene kanD, UniProt Q6L733, EC 2.6.1.101
  3-amino-2,3-dideoxy-scyllo-inosose + L-glutamine = 2-deoxystreptamine + 2-oxoglutaramate [RHEA:34151]
  Cofactors: pyridoxal 5'-phosphate
  Function: Catalyzes the transamination of 3-amino-2,3-dideoxy-scyllo-inosose (amino-DOI) into 2-deoxystreptamine (DOS).
Member: 2-deoxy-scyllo-inosamine dehydrogenase, gene kanE, UniProt Q6L743, EC 1.1.1.329
  2-deoxy-scyllo-inosamine + NADP(+) = 3-amino-2,3-dideoxy-scyllo-inosose + NADPH + H(+) [RHEA:33879]
  2-deoxy-scyllo-inosamine + NAD(+) = 3-amino-2,3-dideoxy-scyllo-inosose + NADH + H(+) [RHEA:33883]
  Cofactors: Zn(2+)
Member: Alpha-D-kanosaminyltransferase, gene kanE, UniProt Q65CC7, EC 2.4.1.301
  2'-deamino-2'-hydroxyneamine + UDP-alpha-D-kanosamine = kanamycin A + UDP + H(+) [RHEA:35795] PMID:21983602
  neamine + UDP-alpha-D-kanosamine = kanamycin B + UDP + H(+) [RHEA:35783] PMID:21983602
  paromamine + UDP-alpha-D-kanosamine = kanamycin C + UDP + H(+) [RHEA:35787] PMID:21983602
  2'-deamino-2'-hydroxyparomamine + UDP-alpha-D-kanosamine = kanamycin X + UDP + H(+) [RHEA:35791] PMID:21983602
  Function: Glycosyltransferase involved in the biosynthesis of kanamycins by catalyzing the transfer of the hexose kanosamine from UDP-alpha-D-kanosamine to disaccharide precursors. Can also use UDP-alpha-D-glucose as sugar donor with much lower efficiency.
  Evidence for the pathway: experimental (PMID:21983602)
Member: 2-deoxystreptamine glucosyltransferase, gene kanF, UniProt Q65CC1, EC 2.4.1.284, 2.4.1.283
  2-deoxystreptamine + UDP-N-acetyl-alpha-D-glucosamine = 2'-N-acetylparomamine + UDP + H(+) [RHEA:33947] PMID:21983602
  2-deoxystreptamine + UDP-alpha-D-glucose = 2'-deamino-2'-hydroxyparomamine + UDP + H(+) [RHEA:34063] PMID:21983602
  Evidence for the pathway: experimental (PMID:21983602)
Member: Kanamycin B dioxygenase, gene kanJ, UniProt Q6L732, EC 1.14.11.37
  kanamycin B + 2-oxoglutarate + O2 = 2'-dehydrokanamycin A + succinate + NH4(+) + CO2 [RHEA:35831] PMID:22374809
  Cofactors: Fe cation
  Function: Mediates the conversion of kanamycin B into 2'-dehydrokanamycin A during the transformation of kanamycin B to kanamycin A.
  Evidence for the pathway: experimental (PMID:22374809)
Member: 2'-dehydrokanamycin reductase, gene kanK, UniProt Q2MFU6, EC 1.1.1.355
  2'-dehydrokanamycin A + NADPH + H(+) = kanamycin A + NADP(+) [RHEA:35835] PMID:22374809
  Function: Mediates the conversion of 2'-dehydrokanamycin A into kanamycin A.
  Evidence for the pathway: experimental (PMID:22374809)
